Curated chemical-gene interactions, Comparative Toxicogenomics Database
Organism: Homo sapiens

The compound results in increased activity of protein:
- ESR1, ESR2 (PMID 15064155)

Interactions in context:
- the compound inhibits the reaction [Dihydrotestosterone binds to and results in increased activity of AR protein] (PMID 10696776)
- the compound inhibits the reaction [Dihydrotestosterone results in increased activity of AR protein] (PMID 26022396)
- [the compound co-treated with Lanthanum] promotes the reaction [gamma-Aminobutyric Acid results in increased activity of [GABRA1 protein binds to GABRB3 protein binds to GABRG2 protein]] (PMID 9316872)
- [the compound co-treated with loreclezole] promotes the reaction [gamma-Aminobutyric Acid results in increased activity of [GABRA1 protein binds to GABRB3 protein binds to GABRG2 protein]] (PMID 9316872)
- the compound inhibits the reaction [Picrotoxin inhibits the reaction [gamma-Aminobutyric Acid results in increased activity of [GABRA1 protein binds to GABRB3 protein binds to GABRG2 protein]]] (PMID 9316872)
- the compound inhibits the reaction [Propofol promotes the reaction [gamma-Aminobutyric Acid results in increased activity of [GABRA1 protein binds to GABRB3 protein binds to GABRG2 protein]]] (PMID 9316872)
- the compound inhibits the reaction [tert-butylbicyclophosphorothionate binds to [GABRA1 protein binds to GABRB3 protein binds to GABRG2 protein]] (PMID 9316872)
- the compound promotes the reaction [gamma-Aminobutyric Acid results in increased activity of [GABRA1 protein binds to GABRB1 protein binds to GABRG2 protein alternative form]] (PMID 11156579)
- the compound promotes the reaction [gamma-Aminobutyric Acid results in increased activity of [GABRA1 protein binds to GABRB3 protein binds to GABRG2 protein]] (PMID 9316872)
- the compound results in decreased activity of [GABRA1 protein binds to GABRB1 protein binds to GABRG2 protein alternative form] (PMID 11156579)
- the compound results in decreased activity of [GABRA1 protein binds to GABRB2 protein binds to GABRG2 protein alternative form] (PMID 11156579)
- the compound results in increased activity of [GABRA1 protein binds to GABRB3 protein binds to GABRG2 protein] (PMID 9316872)
- Hexachlorocyclohexane inhibits the reaction [the compound promotes the reaction [gamma-Aminobutyric Acid results in increased activity of [GABRA1 protein binds to GABRB3 protein binds to GABRG2 protein]]] (PMID 9316872)
- the compound results in decreased activity of [GABRA4 protein binds to GABRB2 protein binds to GABRG2 protein alternative form] (PMID 11156579)
- the compound promotes the reaction [gamma-Aminobutyric Acid results in increased activity of [GABRA6 protein binds to GABRB3 protein binds to GABRG2 protein]] (PMID 9316872)
- the compound results in increased activity of [GABRA6 protein binds to GABRB3 protein binds to GABRG2 protein] (PMID 9316872)
- the compound binds to and results in increased activity of NR1I2 protein (PMID 21115097)
- the compound inhibits the reaction [16 alpha-ethyl-21-hydroxy-19-nor-4-pregnene-3,20-dione results in increased activity of PGR protein] (PMID 26022396)
- the compound inhibits the reaction [Dihydrotestosterone binds to SHBG protein] (PMID 9171990)

Effects on cell and tissue processes:
- the compound results in increased negative regulation of DNA-binding transcription factor activity, in Osteoblasts, Cell Line, Tumor (PMID 26022396)
- [the compound results in increased negative regulation of DNA-binding transcription factor activity] which results in decreased susceptibility to Dihydrotestosterone, in Osteoblasts, Cell Line, Tumor (PMID 26022396)
- the compound results in increased positive regulation of intracellular estrogen receptor signaling pathway, in Osteoblasts, Cell Line, Tumor (PMID 26022396)
- the compound results in decreased progesterone receptor signaling pathway, in Osteoblasts, Cell Line, Tumor (PMID 26022396)
- [the compound results in decreased progesterone receptor signaling pathway] which results in decreased susceptibility to 16 alpha-ethyl-21-hydroxy-19-nor-4-pregnene-3,20-dione, in Osteoblasts, Cell Line, Tumor (PMID 26022396)

Compound: delta-hexachlorocyclohexane (MeSH C086916)
